Reaction: succinate (MNXM25) = fumarate (MNXM737340)
Not balanced or not checked.
Compounds:
- succinate (MNXM25; chebi:30031), C4H4O4, charge -2, SMILES O=C([O-])CCC(=O)[O-]
- fumarate (MNXM737340; chebi:29806), C4H2O4, charge -2, SMILES O=C([O-])/C=C/C(=O)[O-]

The same reaction in each source database:
- ModelSEED: Succinate = 2 H+ + Fumarate

Names: Succinate dehydrogenase (ubiquinone); rxn1547_m; succinate dehydrogenase
EC numbers: 1.3.5.1 (succinate dehydrogenase)
Source identifiers: ModelSEED rxn33444
MetaNetX MNXR180314
